(E)-octyltyrazolone = (Z)-octyltyrazolone
Rhea reaction RHEA:88991

Left side:
- (E)-octyltyrazolone: CHEBI:747662; formula C18H23NO3, charge 0
Right side:
- (Z)-octyltyrazolone: CHEBI:747663; formula C18H23NO3, charge 0
Status: approved, chemically balanced.
Comment: This reaction can occur spontaneously.
Specific form of: an (E)-alkyltyrazolone = an (Z)-alkyltyrazolone (RHEA:88375)

Literature: PMID:34099916
